Protein pathway analysis using serum proteins present in healthy controls and/or AA patients
Aptamer-based proteomics of serum and plasma in acquired aplastic anemia. Valentina Giudice, et al. Exp Hematol. 2018 Dec;68:38-50. PMC6748047, F2

Protein pathway analysis using serum proteins present in healthy controls and/or AA patients. (A) STRING database was employed for protein pathway analysis using proteins higher in HC compared by unpaired t test with AA patients before IST. Known (from databases or experimentally determined) or predicted (based on gene neighborhood) interactions are shown. Proteins related to immune response, coagulation, regulation of apoptotic process, cytokine-cytokine receptor interaction, T-cell receptor (TCR), and Wnt, Ras, HIF-1, NF-κB and Jak-STAT signaling cascades are highlighted with different colors accordingly. (B) STRING database was employed for protein pathway analysis using the 19 selected serum candidate markers and the top 10 cellular processes are shown.

Possible Homo sapiens genes, matched automatically to the figure's text: SELP, DDR2, PDGFA, CLEC7A, SGTA, PPIF, PRKCZ, CCL17, BMP10, NID2, HGF, PARD3, THBS1, FRZB, SELL, DKK1, DKK4, CNTN4, TEC, TNFRSF4, TNFSF4, KREMEN1, BCL2, MPO
